O1a-O2x:*-C1z:C1b-C1x; O1a-O2x:*-C1z:C1y-C1y
KEGG reaction class RC02630 (atom-type changes at the reaction centre, the different atoms and the matched atoms)

Substrate-product pairs
* D-Man-beta-(1->4)-GlcA-beta-(1->2)-D-Man-alpha-(1->3)-D-Glc-beta-(1->4)-D-Glc-alpha-1-diphospho-ditrans,octacis-undecaprenol / 4,6-CH3(COO-)C-D-Man-beta-(1->4)-D-GlcA-beta-(1->2)-D-Man-alpha-(1->3)-D-Glc-beta-(1->4)-D-Glc-alpha-1-diphospho-ditrans,octacis-undecaprenol

Reactions
* Phosphoenolpyruvate + D-Man-beta-(1->4)-GlcA-beta-(1->2)-D-Man-alpha-(1->3)-D-Glc-beta-(1->4)-D-Glc-alpha-1-diphospho-ditrans,octacis-undecaprenol <=> 4,6-CH3(COO-)C-D-Man-beta-(1->4)-D-GlcA-beta-(1->2)-D-Man-alpha-(1->3)-D-Glc-beta-(1->4)-D-Glc-alpha-1-diphospho-ditrans,octacis-undecaprenol + Orthophosphate (R09760)
